Pathway: phosphatidylethanolamine biosynthesis
Organism: Cupriavidus taiwanensis (strain DSM 17343 / BCRC 17206 / CCUG 44338 / CIP 107171 / LMG 19424 / R1) (Ralstonia taiwanensis (strain LMG 19424))

Class: Phospholipid metabolism

Sub-pathway: phosphatidylethanolamine from CDP-diacylglycerol
Step 2 of 2: Phosphatidylserine decarboxylase proenzyme, gene psd (RALTA_A1022), UniProt B3R3V5, EC 4.1.1.65
  a 1,2-diacyl-sn-glycero-3-phospho-L-serine + H(+) = a 1,2-diacyl-sn-glycero-3-phosphoethanolamine + CO2 [RHEA:20828]
  Cofactors: pyruvate
  Location: Cell membrane; Peripheral membrane protein
  Evidence for the pathway: by sequence model
